# Transport, peroxisomal: reactions of human microbiome metabolites

Source: MiMeDB, the Microbial Metabolites Database

## Reactions (main precursor => main product)
Acetoacetic acid => Acetoacetic acid; type: acetoacetate intracellular transport unknown mechanism; found in 1 microbe; source VMH
Acetaldehyde => Acetaldehyde; type: acetaldehyde peroxisomal diffusion; found in 1 microbe; source VMH